Organism: Halobacterium salinarum (strain ATCC 700922 / JCM 11081 / NRC-1) (Halobacterium halobium)

Member: 7,8-didemethyl-8-hydroxy-5-deazariboflavin synthase, gene cofG (VNG_1937C), UniProt Q9HNU9, EC 4.3.1.32
  5-amino-5-(4-hydroxybenzyl)-6-(D-ribitylimino)-5,6-dihydrouracil + S-adenosyl-L-methionine = 7,8-didemethyl-8-hydroxy-5-deazariboflavin + 5'-deoxyadenosine + L-methionine + NH4(+) + H(+) [RHEA:55204]
  Cofactors: [4Fe-4S] cluster
  Evidence for the pathway: by sequence model
Member: 5-amino-6-(D-ribitylamino)uracil--L-tyrosine 4-hydroxyphenyl transferase, gene cofH (VNG_1938C), UniProt Q9HNU8, EC 2.5.1.147
  5-amino-6-(D-ribitylamino)uracil + L-tyrosine + S-adenosyl-L-methionine = 5-amino-5-(4-hydroxybenzyl)-6-(D-ribitylimino)-5,6-dihydrouracil + 2-iminoacetate + 5'-deoxyadenosine + L-methionine + H(+) [RHEA:55200]
  Cofactors: [4Fe-4S] cluster

Pathway: coenzyme F0 biosynthesis (cofactor biosynthesis) in Halobacterium salinarum (strain ATCC 700922 / JCM 11081 / NRC-1) (Halobacterium halobium).
